Organism: Pseudomonas aeruginosa (strain LESB58)

Sub-pathway: S-adenosylmethioninamine from S-adenosyl-L-methionine
Step 1 of 1: S-adenosylmethionine decarboxylase proenzyme, gene speD (PLES_06331), UniProt B7V612, EC 4.1.1.50
  S-adenosyl-L-methionine + H(+) = S-adenosyl 3-(methylsulfanyl)propylamine + CO2 [RHEA:15981]
  Cofactors: pyruvate
  Evidence for the pathway: by sequence model
Step 1 of 1: S-adenosylmethionine decarboxylase proenzyme, gene speH (PLES_51581), UniProt B7V1I5, EC 4.1.1.50
  S-adenosyl-L-methionine + H(+) = S-adenosyl 3-(methylsulfanyl)propylamine + CO2 [RHEA:15981]
  Cofactors: pyruvate
  Function: Catalyzes the decarboxylation of S-adenosylmethionine to S-adenosylmethioninamine (dcAdoMet), the propylamine donor required for the synthesis of the polyamines spermine and spermidine from the diamine putrescine.
  Evidence for the pathway: by sequence model

Pathway: S-adenosylmethioninamine biosynthesis (amine and polyamine biosynthesis) in Pseudomonas aeruginosa (strain LESB58).
